hydrogen sulfide biosynthesis I

Source: MetaCyc pathway diagram

Identifier: PWY0-1534

Processes:
1. 2-oxoglutarate + cys <=> glu + 3-mercaptopyruvate
   catalysed by: aspartate aminotransferase 1; aspartate transaminase [multifunctional] (inhibited by asp); AspC
2. 3-mercaptopyruvate => hydrogen sulfide + pyruvate
   catalysed by: MstA
